# L-galactose 1-phosphate phosphatase
EC 3.1.3.93
Class: Hydrolases > Acting on ester bonds > Phosphoric-monoester hydrolases
Systematic name: beta-L-galactose-1-phosphate phosphohydrolase
Also called: VTC4 (gene name) (ambiguous); IMPL2 (gene name) (ambiguous)

## Reaction
- beta-L-galactose 1-phosphate + H2O = L-galactose + phosphate

## Reactions in KEGG
- beta-L-Galactose 1-phosphate + H2O <=> L-Galactose + Orthophosphate (R07674)

## Substrates
- beta-L-galactose 1-phosphate; H2O

## Products
- L-galactose; phosphate

## Pathways
- Ascorbate and aldarate metabolism (map00053)
- Metabolic pathways (map01100)
- Biosynthesis of secondary metabolites (map01110)

## Comment
- The enzyme from plants also has the activity of EC 3.1.3.25, inositol-phosphate phosphatase. The enzymes have very low activity with D-galactose 1-phosphate (cf. EC 3.1.3.94, D-galactose 1-phosphate phosphatase).

## Orthologs
- inositol-phosphate phosphatase / L-galactose 1-phosphate phosphatase (VTC4, K10047): Arabidopsis VTC4
- inositol-phosphate phosphatase / L-galactose 1-phosphate phosphatase / histidinol-phosphatase (IMPL2, K18649): Arabidopsis IMPL2

## History
- EC 3.1.3.93 created 2014

## References
- Laing WA et al. A highly specific L-galactose-1-phosphate phosphatase on the path to ascorbate biosynthesis. Proc Natl Acad Sci U S A 101:16976-81 (2004) PMID:15550539
- Torabinejad J et al. VTC4 is a bifunctional enzyme that affects myoinositol and ascorbate biosynthesis in plants. Plant Physiol 150:951-61 (2009) PMID:19339506
- Petersen LN et al. The missing link in plant histidine biosynthesis: Arabidopsis myoinositol monophosphatase-like2 encodes a functional histidinol-phosphate phosphatase. Plant Physiol 152:1186-96 (2010) PMID:20023146
